Compound: Isopropylparaben
KEGG compound C20343
Also called: Isopropyl 4-hydroxybenzoate

Properties
* Formula: C10H12O3
* Exact mass: 180.0786
* Mol weight: 180.20

Cross-references
* CAS: 4191-73-5
* PubChem: 163312081
